Signed signalling graph, receptors to effectors. Organism: Homo sapiens.

- MAP3K8 activates (+) MAP2K1
- MAP3K8 inhibits (-) NFKB1
- MAP2K1 (any of MAP2K1, MAP2K2) activates (+) MAPK1
- MAPK1 (any of MAPK1, MAPK3) activates (+) FOS
- TLR2 TLR6 activates (+) MYD88 TOLLIP TIRAP; RAC1
- TLR2 TLR1 activates (+) MYD88 TOLLIP TIRAP; RAC1
- RAC1 activates (+) PIK3R5
- PIK3R5 (any of PIK3R5, PIK3CA, PIK3CB, PIK3CD, PIK3CG, PIK3R1, PIK3R2, PIK3R3) activates (+) AKT3
- AKT3 (any of AKT3, AKT1, AKT2) activates (+) NFKB1
- MYD88 TOLLIP TIRAP activates (+) MYD88
- MYD88 activates (+) IRAK1 IRAK4; FADD
- IFNB1 activates (+) IFNAR1
- IFNAR1 (any of IFNAR1, IFNAR2) activates (+) STAT1
- STAT1 activates (+) CXCL11; CXCL10; CXCL9
- SPP1 activates (+) IRF7
- RIPK1 inhibits (-) RIPK1 TRAF6
- CHUK activates (+) IRF7
- TLR5 activates (+) MYD88
- MYD88 activates (+) IRAK1 IRAK4
- TLR3 activates (+) TICAM1
- TLR9 activates (+) MYD88 TLR7
- MYD88 TLR7 (any of MYD88, TLR7, TLR8) activates (+) IRAK1 IRAK4; TRAF6 IRAK4
- TRAF6 IRAK4 activates (+) IRF7; IRF5; IRAK1
- IRAK1 activates (+) IRF7
- CD14 activates (+) LY96 TLR4
- LY96 TLR4 activates (+) TIRAP MYD88; TICAM2; MYD88
- FADD activates (+) CASP8
- CASP8 activates (+) Host-virus interaction
- IRAK1 IRAK4 activates (+) TRAF6
- TICAM2 activates (+) TICAM1
- TICAM1 activates (+) TRAF3; RIPK1 TRAF6
- RIPK1 TRAF6 activates (+) MAP3K7 TAB1 TAB2
- TRAF3 activates (+) TBK1 IKBKE
- TBK1 IKBKE activates (+) IRF7; IRF3
- IRF3 activates (+) CXCL11; CXCL10; IFNB1; CD86; CD40; CD80; CXCL9
- CXCL9 activates (+) Inflammatory response
- CD80 activates (+) Host-virus interaction
- CD40 activates (+) Immunity
- CD86 activates (+) Host-virus interaction
- CXCL10 activates (+) Chemotaxis
- CXCL11 activates (+) Chemotaxis
- IRF7 activates (+) IFNB1; IFNA1
- IFNA1 (any of IFNA1, IFNA2, IFNA4, IFNA5, IFNA6, IFNA7, IFNA8, IFNA10, IFNA13, IFNA14, IFNA16, IFNA17, IFNA21) activates (+) Antiviral defense
- IFNB1 activates (+) Antiviral defense
- TIRAP MYD88 activates (+) TRAF6
- TRAF6 activates (+) IRF5; MAP3K7 TAB1 TAB2
- MAP3K7 TAB1 TAB2 activates (+) IKBKB; IKBKB CHUK IKBKG; MAP2K7; MAP2K3
- MAP2K3 (any of MAP2K3, MAP2K6) activates (+) MAPK14
- MAPK14 (any of MAPK14, MAPK11, MAPK13, MAPK12) activates (+) FOS
- MAP2K7 (any of MAP2K7, MAP2K4) activates (+) MAPK8
- MAPK8 (any of MAPK8, MAPK9, MAPK10) activates (+) FOS
- FOS (any of FOS, JUN) activates (+) CXCL8; IL1B; IL6; CCL5; TNF; CCL3L3; IL12A; CCL4L1
- IKBKB CHUK IKBKG activates (+) NFKB1
- NFKB1 activates (+) Apoptosis
- IKBKB activates (+) NFKBIA
- NFKBIA inhibits (-) NFKB1
- NFKB1 (any of NFKB1, RELA) activates (+) CXCL8; IL1B; IL6; CCL5; TNF; CCL3L3; IL12A; CCL4L1
- IRF5 activates (+) CXCL8; IL1B; IL6; CCL5; TNF; CCL3L3; IL12A; CCL4L1
- CCL4L1 (any of CCL4L1, CCL4, CCL4L2) activates (+) Chemotaxis
- CCL3L3 (any of CCL3L3, CCL3, CCL3L1) activates (+) Chemotaxis
- CCL5 activates (+) Chemotaxis
- IL6 activates (+) Acute phase
- IL1B activates (+) Inflammatory response
- CXCL8 activates (+) Chemotaxis

Genes (104): AKT1, AKT2, AKT3, CASP8, CCL3, CCL3L1, CCL3L3, CCL4, CCL4L1, CCL4L2, CCL5, CD14, CD40, CD80, CD86, CHUK, CXCL10, CXCL11, CXCL8, CXCL9, FADD, FOS, IFNA1, IFNA10, IFNA13, IFNA14, IFNA16, IFNA17, IFNA2, IFNA21, IFNA4, IFNA5, IFNA6, IFNA7, IFNA8, IFNAR1, IFNAR2, IFNB1, IKBKB, IKBKE, IKBKG, IL12A, IL12B, IL1B, IL6, IRAK1, IRAK4, IRF3, IRF5, IRF7, JUN, LY96, MAP2K1, MAP2K2, MAP2K3, MAP2K4, MAP2K6, MAP2K7, MAP3K7, MAP3K8, MAPK1, MAPK10, MAPK11, MAPK12, MAPK13, MAPK14, MAPK3, MAPK8, MAPK9, MYD88, NFKB1, NFKBIA, PIK3CA, PIK3CB, PIK3CD, PIK3CG, PIK3R1, PIK3R2, PIK3R3, PIK3R5, RAC1, RELA, RIPK1, SPP1, STAT1, TAB1, TAB2, TBK1, TICAM1, TICAM2, TIRAP, TLR1, TLR2, TLR3, TLR4, TLR5, TLR6, TLR7, TLR8, TLR9, TNF, TOLLIP, TRAF3, TRAF6

Pathway: Toll-like receptor signaling pathway